Relations of Homo sapiens TMEM231 in Comparative Toxicogenomics Database, through Pathway Commons
Gene-to-gene relations here were derived automatically, often by joining two papers through a shared chemical. They need not mean that one gene acts on the other.

TMEM231 has its expression controlled by NOG [PMID 27188386].
TMEM231 is affected by acrylamide [PMID 32763439]; aflatoxin B1 [PMID 20106945]; all-trans-retinoic acid [PMID 33167477]; benzo[a]pyrene [PMID 21632981]; butanal [PMID 26079696]; copper(II) sulfate [PMID 19549813]; cyclosporin A [PMID 20106945, 25562108, 27989131]; dorsomorphin [PMID 27188386]; doxorubicin [PMID 29803840]; entinostat [PMID 26272509, 27188386]; mercury dibromide [PMID 26272509, 27188386]; niclosamide [PMID 36318118]; p-chloromercuribenzoic acid [PMID 26272509, 27188386]; paracetamol [PMID 29067470]; pentanal [PMID 26079696]; phenylmercury acetate [PMID 26272509, 27188386]; urethane [PMID 28818685]; valproic acid [PMID 23179753, 25064622, 25979313].